ncRNAs inhibit PCa growth through the PAM signaling pathway
Exploring the roles of ncRNAs in prostate cancer via the PI3K/AKT/mTOR signaling pathway. Rongwang Guo, et al. Front Immunol. 2025;16(NA). PMC11959002, F4

ncRNAs inhibit PCa growth through the PAM signaling pathway. This figure illustrates that ncRNAs associated with the PAM signaling pathway inhibit PCa growth by regulating apoptosis and cell cycle. Blue represents the role of suppressing the PAM signaling pathway. Red represents roles that facilitate the PAM signaling pathway. purple color represents an association with apoptosis and light red color represents an association with the cell cycle

Possible Homo sapiens genes, matched automatically to the figure's text: HCG11, CUL4B, KIDINS220, EN2, KLF4, LGR4, GAS5, PTEN, PAM
